MNXR170892: reaction in the MetaNetX namespace

Reaction: GDP (MNXM1103285) + H(+) (MNXM1) + glycolate (MNXM222) = N(2)-(1-hydroxy-2-oxoethyl)-GDP (MNXM746500) + H2O (WATER)
Mass and charge balanced.
Compounds:
- GDP (MNXM1103285; chebi:58189), C10H12N5O11P2, charge -3, SMILES NC1=NC2=C(N=CN2[C@@H]2O[C@H](COP(=O)([O-])OP(=O)([O-])[O-])[C@@H](O)[C@H]2O)C(=O)N1
- H(+) (MNXM1; mnx:PROTON), H, charge 1, SMILES [H+]
- glycolate (MNXM222; chebi:29805), C2H3O3, charge -1, SMILES O=C([O-])CO
- N(2)-(1-hydroxy-2-oxoethyl)-GDP (MNXM746500; chebi:141574), C12H14N5O13P2, charge -3, SMILES O=CC(O)NC1=NC2=C(N=CN2[C@@H]2O[C@H](COP(=O)([O-])OP(=O)([O-])[O-])[C@@H](O)[C@H]2O)C(=O)N1
- H2O (WATER; mnx:WATER), H2O, charge 0, SMILES [H]O[H]

The same reaction in each source database:
- Rhea 57264: N(2)-(1-hydroxy-2-oxoethyl)-GDP + H2O = glycolate + GDP + H(+)
